iAF1260: Glycerophospholipid Metabolism (part 1 of 2)
Organism: Escherichia coli str. K-12 substr. MG1655
225 reactions and 20 genes.

- Acetol cytosol + H+ + NADH -> (R)-Propane-1,2-diol + NAD+ in the cytosol. Aldose reductase (acetol), encoded by gldA [b3945].
- Sn-Glycero-3-phosphocholine + H2O -> Choline + Glycerol 3-phosphate + H+ in the cytosol. Glycerophosphodiester phosphodiesterase (Glycerophosphocholine) (EC 3.1.4.46, 3.1.4.2), encoded by ugpQ [b3449].
- Dodecanoyl-ACP (n-C12:0ACP) + Glycerol 3-phosphate -> 1-dodecanoyl-sn-glycerol 3-phosphate + Acyl carrier protein in the cytosol. Glycerol-3-phosphate acyltransferase (C12:0) (EC 2.3.1.15), encoded by plsB [b4041].
- 1-dodecanoyl-sn-glycerol 3-phosphate + Dodecanoyl-ACP (n-C12:0ACP) -> Acyl carrier protein + 1,2-didodecanoyl-sn-glycerol 3-phosphate in the cytosol. 1-tetradecanoyl-sn-glycerol 3-phosphate O-acyltransferase (n-C12:0) (EC 2.3.1.51), encoded by plsC [b3018].
- CTP + H+ + 1,2-didodecanoyl-sn-glycerol 3-phosphate -> CDP-1,2-didodecanoylglycerol + Diphosphate in the cytosol. CDP-diacylglycerol synthetase (n-C12:0) (EC 2.7.7.41), encoded by cdsA [b0175].
- CDP-1,2-didodecanoylglycerol + H2O -> CMP + 2 H+ + 1,2-didodecanoyl-sn-glycerol 3-phosphate in the cytosol. CDP-Diacylglycerol pyrophostatase (n-C12:0) (EC 3.6.1.26), encoded by cdh [b3918].
- H2O + 1,2-didodecanoyl-sn-glycerol 3-phosphate -> 1,2-Diacyl-sn-glycerol (didodecanoyl, n-C12:0) + Phosphate in the cytosol. Phosphatidate phosphatase (n-C12:0), encoded by pgpB [b1278].
- 1,2-Diacyl-sn-glycerol (didodecanoyl, n-C12:0) + ATP -> ADP + H+ + 1,2-didodecanoyl-sn-glycerol 3-phosphate in the cytosol. Diacylglycerol kinase (n-C12:0), encoded by dgkA [b4042].
- CDP-1,2-didodecanoylglycerol + Glycerol 3-phosphate -> CMP + H+ + Phosphatidylglycerophosphate (didodecanoyl, n-C12:0) in the cytosol. Phosphatidylglycerol synthase (n-C12:0) (EC 2.7.8.5), encoded by pgsA [b1912].
- H2O + Phosphatidylglycerophosphate (didodecanoyl, n-C12:0) -> Phosphatidylglycerol (didodecanoyl, n-C12:0) + Phosphate in the cytosol. Phosphatidylglycerol phosphate phosphatase (n-C14:0) (EC 3.1.3.27), encoded by pgpA [b0418] or pgpB [b1278].
- 2-Acyl-sn-glycero-3-phosphoethanolamine (n-C12:0) + Phosphatidylglycerol (didodecanoyl, n-C12:0) -> Acyl phosphatidylglycerol (n-C12:0) + Sn-Glycero-3-phosphoethanolamine in the cytosol. Lysophospholipase L2 (acyltransferase, 2-acyl-glycerophosphoethanolamine, n-C12:0), encoded by pldB [b3825].
- Sn-Glycero-3-phosphoethanolamine + H2O -> Ethanolamine + Glycerol 3-phosphate + H+ in the cytosol. Glycerophosphodiester phosphodiesterase (Glycerophosphoethanolamine) (EC 3.1.4.46, 3.1.4.2), encoded by ugpQ [b3449].
- Glycerol 3-phosphate + Myristoyl-ACP (n-C14:0ACP) -> 1-tetradecanoyl-sn-glycerol 3-phosphate + Acyl carrier protein in the cytosol. Glycerol-3-phosphate acyltransferase (C14:0) (EC 2.3.1.15), encoded by plsB [b4041].
- 1-tetradecanoyl-sn-glycerol 3-phosphate + Myristoyl-ACP (n-C14:0ACP) -> Acyl carrier protein + 1,2-ditetradecanoyl-sn-glycerol 3-phosphate in the cytosol. 1-tetradecanoyl-sn-glycerol 3-phosphate O-acyltransferase (n-C14:0) (EC 2.3.1.51), encoded by plsC [b3018].
- CTP + H+ + 1,2-ditetradecanoyl-sn-glycerol 3-phosphate -> CDP-1,2-ditetradecanoylglycerol + Diphosphate in the cytosol. CDP-diacylglycerol synthetase (n-C14:0) (EC 2.7.7.41), encoded by cdsA [b0175].
- CDP-1,2-ditetradecanoylglycerol + H2O -> CMP + 2 H+ + 1,2-ditetradecanoyl-sn-glycerol 3-phosphate in the cytosol. CDP-Diacylglycerol pyrophostatase (n-C14:0) (EC 3.6.1.26), encoded by cdh [b3918].
- H2O + 1,2-ditetradecanoyl-sn-glycerol 3-phosphate -> 1,2-Diacyl-sn-glycerol (ditetradecanoyl, n-C14:0) + Phosphate in the cytosol. Phosphatidate phosphatase (n-C14:0), encoded by pgpB [b1278].
- 1,2-Diacyl-sn-glycerol (ditetradecanoyl, n-C14:0) + ATP -> ADP + H+ + 1,2-ditetradecanoyl-sn-glycerol 3-phosphate in the cytosol. Diacylglycerol kinase (n-C14:0), encoded by dgkA [b4042].
- CDP-1,2-ditetradecanoylglycerol + Glycerol 3-phosphate -> CMP + H+ + Phosphatidylglycerophosphate (ditetradecanoyl, n-C14:0) in the cytosol. Phosphatidylglycerol synthase (n-C14:0), encoded by pgsA [b1912].
- H2O + Phosphatidylglycerophosphate (ditetradecanoyl, n-C14:0) -> Phosphatidylglycerol (ditetradecanoyl, n-C14:0) + Phosphate in the cytosol. Phosphatidylglycerol phosphate phosphatase (n-C14:0), encoded by pgpB [b1278] or pgpA [b0418].
- 2-Acyl-sn-glycero-3-phosphoethanolamine (n-C14:0) + Phosphatidylglycerol (ditetradecanoyl, n-C14:0) -> Acyl phosphatidylglycerol (n-C14:0) + Sn-Glycero-3-phosphoethanolamine in the cytosol. Lysophospholipase L2 (acyltransferase, 2-acyl-glycerophosphoethanolamine, n-C14:0), encoded by pldB [b3825].
- 2-Acyl-sn-glycero-3-phosphoglycerol (n-C14:0) + Phosphatidylglycerol (ditetradecanoyl, n-C14:0) -> Acyl phosphatidylglycerol (n-C14:0) + Glycerophosphoglycerol in the cytosol. Lysophospholipase L2 (acyltransferase, 2-acyl-glycerophosphoglycerol, n-C14:0), encoded by pldB [b3825].
- Glycerophosphoglycerol + H2O -> Glycerol 3-phosphate + Glycerol + H+ in the cytosol. Glycerophosphodiester phosphodiesterase (Glycerophosphoglycerol) (EC 3.1.4.46), encoded by ugpQ [b3449].
- Glycerol 3-phosphate + Cis-tetradec-7-enoyl-[acyl-carrier protein] (n-C14:1) -> 1-tetradec-7-enoyl-sn-glycerol 3-phosphate + Acyl carrier protein in the cytosol. Glycerol-3-phosphate acyltransferase (C14:1) (EC 2.3.1.15), encoded by plsB [b4041].
- 1-tetradec-7-enoyl-sn-glycerol 3-phosphate + Cis-tetradec-7-enoyl-[acyl-carrier protein] (n-C14:1) -> Acyl carrier protein + 1,2-ditetradec-7-enoyl-sn-glycerol 3-phosphate in the cytosol. 1-tetradec-7-enoyl-sn-glycerol 3-phosphate O-acyltransferase (n-C14:1) (EC 2.3.1.51), encoded by plsC [b3018].
- CTP + H+ + 1,2-ditetradec-7-enoyl-sn-glycerol 3-phosphate -> CDP-1,2-ditetradec-7-enoylglycerol + Diphosphate in the cytosol. CDP-diacylglycerol synthetase (n-C14:1) (EC 2.7.7.41), encoded by cdsA [b0175].
- CDP-1,2-ditetradec-7-enoylglycerol + H2O -> CMP + 2 H+ + 1,2-ditetradec-7-enoyl-sn-glycerol 3-phosphate in the cytosol. CDP-Diacylglycerol pyrophostatase (n-C14:1) (EC 3.6.1.26), encoded by cdh [b3918].
- H2O + 1,2-ditetradec-7-enoyl-sn-glycerol 3-phosphate -> 1,2-Diacyl-sn-glycerol (ditetradec-7-enoyl, n-C14:1) + Phosphate in the cytosol. Phosphatidate phosphatase (n-C14:1), encoded by pgpB [b1278].
- 1,2-Diacyl-sn-glycerol (ditetradec-7-enoyl, n-C14:1) + ATP -> ADP + H+ + 1,2-ditetradec-7-enoyl-sn-glycerol 3-phosphate in the cytosol. Diacylglycerol kinase (n-C14:1), encoded by dgkA [b4042].
- CDP-1,2-ditetradec-7-enoylglycerol + Glycerol 3-phosphate -> CMP + H+ + Phosphatidylglycerophosphate (ditetradec-7-enoyl, n-C14:1) in the cytosol. Phosphatidylglycerol synthase (n-C14:1), encoded by pgsA [b1912].
- H2O + Phosphatidylglycerophosphate (ditetradec-7-enoyl, n-C14:1) -> Phosphatidylglycerol (ditetradec-7-enoyl, n-C14:1) + Phosphate in the cytosol. Phosphatidylglycerol phosphate phosphatase (n-C14:1), encoded by pgpA [b0418] or pgpB [b1278].
- 2-Acyl-sn-glycero-3-phosphoethanolamine (n-C14:1) + Phosphatidylglycerol (ditetradec-7-enoyl, n-C14:1) -> Acyl phosphatidylglycerol (n-C14:1) + Sn-Glycero-3-phosphoethanolamine in the cytosol. Lysophospholipase L2 (acyltransferase, 2-acyl-glycerophosphoethanolamine, n-C14:1), encoded by pldB [b3825].
- 2-Acyl-sn-glycero-3-phosphoglycerol (n-C14:1) + Phosphatidylglycerol (ditetradec-7-enoyl, n-C14:1) -> Acyl phosphatidylglycerol (n-C14:1) + Glycerophosphoglycerol in the cytosol. Lysophospholipase L2 (acyltransferase, 2-acyl-glycerophosphoglycerol, n-C14:1), encoded by pldB [b3825].
- CDP-1,2-ditetradec-7-enoylglycerol + L-Serine -> CMP + H+ + Phosphatidylserine (ditetradec-7-enoyl, n-C14:1) in the cytosol. Phosphatidylserine syntase (n-C14:1), encoded by pssA [b2585].
- H+ + Phosphatidylserine (ditetradec-7-enoyl, n-C14:1) -> CO2 + Phosphatidylethanolamine (ditetradec-7-enoyl, n-C14:1) in the cytosol. Phosphatidylserine decarboxylase (n-C14:1), encoded by psd [b4160].
- Glycerol 3-phosphate + Palmitoyl-ACP (n-C16:0ACP) -> 1-hexadecanoyl-sn-glycerol 3-phosphate + Acyl carrier protein in the cytosol. Glycerol-3-phosphate acyltransferase (C16:0) (EC 2.3.1.15), encoded by plsB [b4041].
- 1-hexadecanoyl-sn-glycerol 3-phosphate + Palmitoyl-ACP (n-C16:0ACP) -> Acyl carrier protein + 1,2-dihexadecanoyl-sn-glycerol 3-phosphate in the cytosol. 1-hexadecanoyl-sn-glycerol 3-phosphate O-acyltransferase (n-C16:0) (EC 2.3.1.51), encoded by plsC [b3018].
- CTP + H+ + 1,2-dihexadecanoyl-sn-glycerol 3-phosphate -> CDP-1,2-dihexadecanoylglycerol + Diphosphate in the cytosol. CDP-diacylglycerol synthetase (n-C16:0) (EC 2.7.7.41), encoded by cdsA [b0175].
- CDP-1,2-dihexadecanoylglycerol + H2O -> CMP + 2 H+ + 1,2-dihexadecanoyl-sn-glycerol 3-phosphate in the cytosol. CDP-Diacylglycerol pyrophostatase (n-C16:0) (EC 3.6.1.26), encoded by cdh [b3918].
- H2O + 1,2-dihexadecanoyl-sn-glycerol 3-phosphate -> 1,2-Diacyl-sn-glycerol (dihexadecanoyl, n-C16:0) + Phosphate in the cytosol. Phosphatidate phosphatase (n-C16:0) (EC 3.1.3.4), encoded by pgpB [b1278].
- 1,2-Diacyl-sn-glycerol (dihexadecanoyl, n-C16:0) + ATP -> ADP + H+ + 1,2-dihexadecanoyl-sn-glycerol 3-phosphate in the cytosol. Diacylglycerol kinase (n-C16:0) (EC 2.7.1.107), encoded by dgkA [b4042].
- CDP-1,2-dihexadecanoylglycerol + Glycerol 3-phosphate -> CMP + H+ + Phosphatidylglycerophosphate (dihexadecanoyl, n-C16:0) in the cytosol. Phosphatidylglycerol synthase (n-C16:0) (EC 2.7.8.5), encoded by pgsA [b1912].
- H2O + Phosphatidylglycerophosphate (dihexadecanoyl, n-C16:0) -> Phosphatidylglycerol (dihexadecanoyl, n-C16:0) + Phosphate in the cytosol. Phosphatidylglycerol phosphate phosphatase (n-C16:0) (EC 3.1.3.27), encoded by pgpA [b0418] or pgpB [b1278].
- 2-Acyl-sn-glycero-3-phosphoethanolamine (n-C16:0) + Phosphatidylglycerol (dihexadecanoyl, n-C16:0) -> Acyl phosphatidylglycerol (n-C16:0) + Sn-Glycero-3-phosphoethanolamine in the cytosol. Lysophospholipase L2 (acyltransferase, 2-acyl-glycerophosphoethanolamine, n-C16:0), encoded by pldB [b3825].
- 2-Acyl-sn-glycero-3-phosphoglycerol (n-C16:0) + Phosphatidylglycerol (dihexadecanoyl, n-C16:0) -> Acyl phosphatidylglycerol (n-C16:0) + Glycerophosphoglycerol in the cytosol. Lysophospholipase L2 (acyltransferase, 2-acyl-glycerophosphoglycerol, n-C16:0), encoded by pldB [b3825].
- CDP-1,2-dihexadecanoylglycerol + L-Serine -> CMP + H+ + Phosphatidylserine (dihexadecanoyl, n-C16:0) in the cytosol. Phosphatidylserine syntase (n-C16:0) (EC 2.7.8.8), encoded by pssA [b2585].
- H+ + Phosphatidylserine (dihexadecanoyl, n-C16:0) -> CO2 + Phosphatidylethanolamine (dihexadecanoyl, n-C16:0) in the cytosol. Phosphatidylserine decarboxylase (n-C16:0) (EC 4.1.1.65), encoded by psd [b4160].
- Glycerol 3-phosphate + Cis-hexadec-9-enoyl-[acyl-carrier protein] (n-C16:1) -> 1-hexadec-9-enoyl-sn-glycerol 3-phosphate + Acyl carrier protein in the cytosol. Glycerol-3-phosphate acyltransferase (C16:1) (EC 2.3.1.15), encoded by plsB [b4041].
- 1-hexadec-9-enoyl-sn-glycerol 3-phosphate + Cis-hexadec-9-enoyl-[acyl-carrier protein] (n-C16:1) -> Acyl carrier protein + 1,2-dihexadec-9-enoyl-sn-glycerol 3-phosphate in the cytosol. 1-hexadec-7-enoyl-sn-glycerol 3-phosphate O-acyltransferase (n-C16:1) (EC 2.3.1.51), encoded by plsC [b3018].
- CTP + H+ + 1,2-dihexadec-9-enoyl-sn-glycerol 3-phosphate -> CDP-1,2-dihexadec-9-enoylglycerol + Diphosphate in the cytosol. CDP-diacylglycerol synthetase (n-C16:1) (EC 2.7.7.41), encoded by cdsA [b0175].
- CDP-1,2-dihexadec-9-enoylglycerol + H2O -> CMP + 2 H+ + 1,2-dihexadec-9-enoyl-sn-glycerol 3-phosphate in the cytosol. CDP-Diacylglycerol pyrophostatase (n-C16:1) (EC 3.6.1.26), encoded by cdh [b3918].
- H2O + 1,2-dihexadec-9-enoyl-sn-glycerol 3-phosphate -> 1,2-Diacyl-sn-glycerol (dihexadec-9-enoyl, n-C16:1) + Phosphate in the cytosol. Phosphatidate phosphatase (n-C16:1), encoded by pgpB [b1278].
- 1,2-Diacyl-sn-glycerol (dihexadec-9-enoyl, n-C16:1) + ATP -> ADP + H+ + 1,2-dihexadec-9-enoyl-sn-glycerol 3-phosphate in the cytosol. Diacylglycerol kinase (n-C16:1), encoded by dgkA [b4042].
- CDP-1,2-dihexadec-9-enoylglycerol + Glycerol 3-phosphate -> CMP + H+ + Phosphatidylglycerophosphate (dihexadec-9-enoyl, n-C16:1) in the cytosol. Phosphatidylglycerol synthase (n-C16:1) (EC 2.7.8.5), encoded by pgsA [b1912].
- H2O + Phosphatidylglycerophosphate (dihexadec-9-enoyl, n-C16:1) -> Phosphatidylglycerol (dihexadec-9-enoyl, n-C16:1) + Phosphate in the cytosol. Phosphatidylglycerol phosphate phosphatase (n-C16:1) (EC 3.1.3.27), encoded by pgpB [b1278] or pgpA [b0418].
- 2 S-Adenosyl-L-methionine + Phosphatidylglycerol (dihexadec-9-enoyl, n-C16:1) -> 2 S-Adenosyl-L-homocysteine + Cyclopropane phosphatidylglycerol (dihexadec-9,10-cyclo-anoyl, n-C16:0 cyclo) + 2 H+ in the cytosol. Cyclopropane fatty acid synthase (Phosphatidylglycerol, n-C16:0) (EC 2.1.1.79), encoded by cfa [b1661].
- 2-Acyl-sn-glycero-3-phosphoethanolamine (n-C16:1) + Phosphatidylglycerol (dihexadec-9-enoyl, n-C16:1) -> Acyl phosphatidylglycerol (n-C16:1) + Sn-Glycero-3-phosphoethanolamine in the cytosol. Lysophospholipase L2 (acyltransferase, 2-acyl-glycerophosphoethanolamine, n-C16:1), encoded by pldB [b3825].
- 2-Acyl-sn-glycero-3-phosphoglycerol (n-C16:1) + Phosphatidylglycerol (dihexadec-9-enoyl, n-C16:1) -> Acyl phosphatidylglycerol (n-C16:1) + Glycerophosphoglycerol in the cytosol. Lysophospholipase L2 (acyltransferase, 2-acyl-glycerophosphoglycerol, n-C16:1), encoded by pldB [b3825].
- CDP-1,2-dihexadec-9-enoylglycerol + L-Serine -> CMP + H+ + Phosphatidylserine (dihexadec-9-enoyl, n-C16:1) in the cytosol. Phosphatidylserine syntase (n-C16:1) (EC 2.7.8.8), encoded by pssA [b2585].
- H+ + Phosphatidylserine (dihexadec-9-enoyl, n-C16:1) -> CO2 + Phosphatidylethanolamine (dihexadec-9enoyl, n-C16:1) in the cytosol. Phosphatidylserine decarboxylase (n-C16:1) (EC 4.1.1.65), encoded by psd [b4160].
- 2 S-Adenosyl-L-methionine + Phosphatidylethanolamine (dihexadec-9enoyl, n-C16:1) -> 2 S-Adenosyl-L-homocysteine + Cyclopropane phosphatidylethanolamine (dihexadec-9,10-cyclo-anoyl, n-C16:0 cyclo) + 2 H+ in the cytosol. Cyclopropane fatty acid synthase (Phosphatidylethanolamine, n-C16:0) (EC 2.1.1.79), encoded by cfa [b1661].
- Glycerol 3-phosphate + Octadecanoyl-ACP (n-C18:0ACP) -> 1-octadecanoyl-sn-glycerol 3-phosphate + Acyl carrier protein in the cytosol. Glycerol-3-phosphate acyltransferase (C18:0) (EC 2.3.1.15), encoded by plsB [b4041].
- 1-octadecanoyl-sn-glycerol 3-phosphate + Octadecanoyl-ACP (n-C18:0ACP) -> Acyl carrier protein + 1,2-dioctadecanoyl-sn-glycerol 3-phosphate in the cytosol. 1-octadecanoyl-sn-glycerol 3-phosphate O-acyltransferase (n-C18:0) (EC 2.3.1.51), encoded by plsC [b3018].
- CTP + H+ + 1,2-dioctadecanoyl-sn-glycerol 3-phosphate -> CDP-1,2-dioctadecanoylglycerol + Diphosphate in the cytosol. CDP-diacylglycerol synthetase (n-C18:0) (EC 2.7.7.41), encoded by cdsA [b0175].
- CDP-1,2-dioctadecanoylglycerol + H2O -> CMP + 2 H+ + 1,2-dioctadecanoyl-sn-glycerol 3-phosphate in the cytosol. CDP-Diacylglycerol pyrophostatase (n-C18:0) (EC 3.6.1.26), encoded by cdh [b3918].
- H2O + 1,2-dioctadecanoyl-sn-glycerol 3-phosphate -> 1,2-Diacyl-sn-glycerol (dioctadecanoyl, n-C18:0) + Phosphate in the cytosol. Phosphatidate phosphatase (n-C18:0), encoded by pgpB [b1278].
- 1,2-Diacyl-sn-glycerol (dioctadecanoyl, n-C18:0) + ATP -> ADP + H+ + 1,2-dioctadecanoyl-sn-glycerol 3-phosphate in the cytosol. Diacylglycerol kinase (n-C18:0), encoded by dgkA [b4042].
- CDP-1,2-dioctadecanoylglycerol + Glycerol 3-phosphate -> CMP + H+ + Phosphatidylglycerophosphate (dioctadecanoyl, n-C18:0) in the cytosol. Phosphatidylglycerol synthase (n-C18:0) (EC 2.7.8.5), encoded by pgsA [b1912].
- H2O + Phosphatidylglycerophosphate (dioctadecanoyl, n-C18:0) -> Phosphatidylglycerol (dioctadecanoyl, n-C18:0) + Phosphate in the cytosol. Phosphatidylglycerol phosphate phosphatase (n-C18:0) (EC 3.1.3.27), encoded by pgpA [b0418] or pgpB [b1278].
- 2-Acyl-sn-glycero-3-phosphoethanolamine (n-C18:0) + Phosphatidylglycerol (dioctadecanoyl, n-C18:0) -> Acyl phosphatidylglycerol (n-C18:0) + Sn-Glycero-3-phosphoethanolamine in the cytosol. Lysophospholipase L2 (acyltransferase, 2-acyl-glycerophosphoethanolamine, n-C18:0), encoded by pldB [b3825].
- 2-Acyl-sn-glycero-3-phosphoglycerol (n-C18:0) + Phosphatidylglycerol (dioctadecanoyl, n-C18:0) -> Acyl phosphatidylglycerol (n-C18:0) + Glycerophosphoglycerol in the cytosol. Lysophospholipase L2 (acyltransferase, 2-acyl-glycerophosphoglycerol, n-C18:0), encoded by pldB [b3825].
- CDP-1,2-dioctadecanoylglycerol + L-Serine -> CMP + H+ + Phosphatidylserine (dioctadecanoyl, n-C18:0) in the cytosol. Phosphatidylserine syntase (n-C18:0) (EC 2.7.8.8), encoded by pssA [b2585].
- H+ + Phosphatidylserine (dioctadecanoyl, n-C18:0) -> CO2 + Phosphatidylethanolamine (dioctadecanoyl, n-C18:0) in the cytosol. Phosphatidylserine decarboxylase (n-C18:0) (EC 4.1.1.65), encoded by psd [b4160].
- Glycerol 3-phosphate + Cis-octadec-11-enoyl-[acyl-carrier protein] (n-C18:1) -> 1-octadec-11-enoyl-sn-glycerol 3-phosphate + Acyl carrier protein in the cytosol. Glycerol-3-phosphate acyltransferase (C18:1) (EC 2.3.1.15), encoded by plsB [b4041].
- 1-octadec-11-enoyl-sn-glycerol 3-phosphate + Cis-octadec-11-enoyl-[acyl-carrier protein] (n-C18:1) -> Acyl carrier protein + 1,2-dioctadec-11-enoyl-sn-glycerol 3-phosphate in the cytosol. 1-octadec-7-enoyl-sn-glycerol 3-phosphate O-acyltransferase (n-C18:1) (EC 2.3.1.51), encoded by plsC [b3018].
- CTP + H+ + 1,2-dioctadec-11-enoyl-sn-glycerol 3-phosphate -> CDP-1,2-dioctadec-11-enoylglycerol + Diphosphate in the cytosol. CDP-diacylglycerol synthetase (n-C18:1) (EC 2.7.7.41), encoded by cdsA [b0175].
- CDP-1,2-dioctadec-11-enoylglycerol + H2O -> CMP + 2 H+ + 1,2-dioctadec-11-enoyl-sn-glycerol 3-phosphate in the cytosol. CDP-Diacylglycerol pyrophostatase (n-C18:1) (EC 3.6.1.26), encoded by cdh [b3918].
- H2O + 1,2-dioctadec-11-enoyl-sn-glycerol 3-phosphate -> 1,2-Diacyl-sn-glycerol (dioctadec-11-enoyl, n-C18:1) + Phosphate in the cytosol. Phosphatidate phosphatase (n-C18:1), encoded by pgpB [b1278].
- 1,2-Diacyl-sn-glycerol (dioctadec-11-enoyl, n-C18:1) + ATP -> ADP + H+ + 1,2-dioctadec-11-enoyl-sn-glycerol 3-phosphate in the cytosol. Diacylglycerol kinase (n-C18:1), encoded by dgkA [b4042].
- CDP-1,2-dioctadec-11-enoylglycerol + Glycerol 3-phosphate -> CMP + H+ + Phosphatidylglycerophosphate (dioctadec-11-enoyl, n-C18:1) in the cytosol. Phosphatidylglycerol synthase (n-C18:1) (EC 2.7.8.5), encoded by pgsA [b1912].
- H2O + Phosphatidylglycerophosphate (dioctadec-11-enoyl, n-C18:1) -> Phosphatidylglycerol (dioctadec-11-enoyl, n-C18:1) + Phosphate in the cytosol. Phosphatidylglycerol phosphate phosphatase (n-C18:1) (EC 3.1.3.27), encoded by pgpB [b1278] or pgpA [b0418].
- 2 S-Adenosyl-L-methionine + Phosphatidylglycerol (dioctadec-11-enoyl, n-C18:1) -> 2 S-Adenosyl-L-homocysteine + Cyclopropane phosphatidylglycerol (dioctadec-11,12-cyclo-anoyl, n-C18:0 cyclo) + 2 H+ in the cytosol. Cyclopropane fatty acid synthase (Phosphatidylglycerol, n-C18:0) (EC 2.1.1.79), encoded by cfa [b1661].
- 2-Acyl-sn-glycero-3-phosphoethanolamine (n-C18:1) + Phosphatidylglycerol (dioctadec-11-enoyl, n-C18:1) -> Acyl phosphatidylglycerol (n-C18:1) + Sn-Glycero-3-phosphoethanolamine in the cytosol. Lysophospholipase L2 (acyltransferase, 2-acyl-glycerophosphoethanolamine, n-C18:1), encoded by pldB [b3825].
- 2-Acyl-sn-glycero-3-phosphoglycerol (n-C18:1) + Phosphatidylglycerol (dioctadec-11-enoyl, n-C18:1) -> Acyl phosphatidylglycerol (n-C18:1) + Glycerophosphoglycerol in the cytosol. Lysophospholipase L2 (acyltransferase, 2-acyl-glycerophosphoglycerol, n-C18:1), encoded by pldB [b3825].
- CDP-1,2-dioctadec-11-enoylglycerol + L-Serine -> CMP + H+ + Phosphatidylserine (dioctadec-11-enoyl, n-C18:1) in the cytosol. Phosphatidylserine syntase (n-C18:1) (EC 2.7.8.8), encoded by pssA [b2585].
- H+ + Phosphatidylserine (dioctadec-11-enoyl, n-C18:1) -> CO2 + Phosphatidylethanolamine (dioctadec-11-enoyl, n-C18:1) in the cytosol. Phosphatidylserine decarboxylase (n-C18:1) (EC 4.1.1.65), encoded by psd [b4160].
- 2 S-Adenosyl-L-methionine + Phosphatidylethanolamine (dioctadec-11-enoyl, n-C18:1) -> 2 S-Adenosyl-L-homocysteine + Cyclopropane phosphatidylethanolamine (dioctadec-11,12-cyclo-anoyl, n-C18:0 cyclo) + 2 H+ in the cytosol. Cyclopropane fatty acid synthase (Phosphatidylethanolamine, n-C18:0) (EC 2.1.1.79), encoded by cfa [b1661].
- CDP-1,2-ditetradecanoylglycerol + L-Serine -> CMP + H+ + Phosphatidylserine (ditetradecanoyl, n-C14:0) in the cytosol. Phosphatidylserine syntase (n-C14:0), encoded by pssA [b2585].
- H+ + Phosphatidylserine (ditetradecanoyl, n-C14:0) -> CO2 + Phosphatidylethanolamine (ditetradecanoyl, n-C14:0) in the cytosol. Phosphatidylserine decarboxylase (n-C14:0), encoded by psd [b4160].
- 2-Acyl-sn-glycero-3-phosphoglycerol (n-C12:0) + Phosphatidylglycerol (didodecanoyl, n-C12:0) -> Acyl phosphatidylglycerol (n-C12:0) + Glycerophosphoglycerol in the cytosol. Lysophospholipase L2 (acyltransferase, 2-acyl-glycerophosphoglycerol, n-C12:0), encoded by pldB [b3825].
- CDP-1,2-didodecanoylglycerol + L-Serine -> CMP + H+ + Phosphatidylserine (didodecanoyl, n-C12:0) in the cytosol. Phosphatidylserine syntase (n-C12:0) (EC 2.7.8.8), encoded by pssA [b2585].
- H+ + Phosphatidylserine (didodecanoyl, n-C12:0) -> CO2 + Phosphatidylethanolamine (didodecanoyl, n-C12:0) in the cytosol. Phosphatidylserine decarboxylase (n-C12:0) (EC 4.1.1.65), encoded by psd [b4160].
- Sn-Glycero-3-phosphocholine + H2O -> Choline + Glycerol 3-phosphate + H+ in the periplasm. Glycerophosphodiester phosphodiesterase (Glycerophosphocholine) (EC 3.1.4.46, 3.1.4.2), encoded by glpQ [b2239].
- Glycerophosphoserine + H2O -> Glycerol 3-phosphate + H+ + L-Serine in the cytosol. Glycerophosphodiester phosphodiesterase (Glycerophosphoserine) (EC 3.1.4.46), encoded by ugpQ [b3449].
- Glycerophosphoserine + H2O -> Glycerol 3-phosphate + H+ + L-Serine in the periplasm. Glycerophosphodiester phosphodiesterase (Glycerophosphoserine) (EC 3.1.4.46), encoded by glpQ [b2239].
- Sn-Glycero-3-phospho-1-inositol + H2O -> Glycerol 3-phosphate + H+ + Myo-Inositol in the cytosol. Glycerophosphodiester phosphodiesterase (Glycerophosphoinositol) (EC 3.1.4.44), encoded by ugpQ [b3449].
- Sn-Glycero-3-phospho-1-inositol + H2O -> Glycerol 3-phosphate + H+ + Myo-Inositol in the periplasm. Glycerophosphodiester phosphodiesterase (Glycerophosphoinositol) (EC 3.1.4.44), encoded by glpQ [b2239].
- 2-Acyl-sn-glycero-3-phosphoethanolamine (n-C12:0) + H2O -> Dodecanoate (n-C12:0) + Sn-Glycero-3-phosphoethanolamine + H+ in the cytosol. Lysophospholipase L2 (2-acylglycerophosphoethanolamine, n-C12:0), encoded by pldB [b3825].
- 2-Acyl-sn-glycero-3-phosphoethanolamine (n-C12:0) + ATP + Dodecanoate (n-C12:0) -> AMP + Phosphatidylethanolamine (didodecanoyl, n-C12:0) + Diphosphate in the cytosol. 2-acyl-glycerophospho-ethanolamine acyltransferase (n-C12:0), encoded by aas [b2836].
- 2-Acyl-sn-glycero-3-phosphoglycerol (n-C12:0) + ATP + Dodecanoate (n-C12:0) -> AMP + Phosphatidylglycerol (didodecanoyl, n-C12:0) + Diphosphate in the cytosol. 2-acyl-glycerophospho-glycerol acyltransferase (n-C12:0), encoded by aas [b2836].
- 2-Acyl-sn-glycero-3-phosphoethanolamine (n-C14:0) + H2O -> Sn-Glycero-3-phosphoethanolamine + H+ + Tetradecanoate (n-C14:0) in the cytosol. Lysophospholipase L2 (2-acylglycerophosphoethanolamine, n-C14:0), encoded by pldB [b3825].
- 2-Acyl-sn-glycero-3-phosphoethanolamine (n-C14:0) + ATP + Tetradecanoate (n-C14:0) -> AMP + Phosphatidylethanolamine (ditetradecanoyl, n-C14:0) + Diphosphate in the cytosol. 2-acyl-glycerophospho-ethanolamine acyltransferase (n-C14:0), encoded by aas [b2836].
- 2-Acyl-sn-glycero-3-phosphoglycerol (n-C14:0) + ATP + Tetradecanoate (n-C14:0) -> AMP + Phosphatidylglycerol (ditetradecanoyl, n-C14:0) + Diphosphate in the cytosol. 2-acyl-glycerophospho-glycerol acyltransferase (n-C14:0), encoded by aas [b2836].
- 2-Acyl-sn-glycero-3-phosphoethanolamine (n-C14:1) + H2O -> Sn-Glycero-3-phosphoethanolamine + H+ + Tetradecenoate (n-C14:1) in the cytosol. Lysophospholipase L2 (2-acylglycerophosphoethanolamine, n-C14:1), encoded by pldB [b3825].
- 2-Acyl-sn-glycero-3-phosphoethanolamine (n-C14:1) + ATP + Tetradecenoate (n-C14:1) -> AMP + Phosphatidylethanolamine (ditetradec-7-enoyl, n-C14:1) + Diphosphate in the cytosol. 2-acyl-glycerophospho-ethanolamine acyltransferase (n-C14:1), encoded by aas [b2836].
- 2-Acyl-sn-glycero-3-phosphoglycerol (n-C14:1) + ATP + Tetradecenoate (n-C14:1) -> AMP + Phosphatidylglycerol (ditetradec-7-enoyl, n-C14:1) + Diphosphate in the cytosol. 2-acyl-glycerophospho-glycerol acyltransferase (n-C14:1), encoded by aas [b2836].
- 2-Acyl-sn-glycero-3-phosphoethanolamine (n-C16:0) + H2O -> Sn-Glycero-3-phosphoethanolamine + H+ + Hexadecanoate (n-C16:0) in the cytosol. Lysophospholipase L2 (2-acylglycerophosphoethanolamine, n-C16:0) (EC 3.1.1.5), encoded by pldB [b3825].
- 2-Acyl-sn-glycero-3-phosphoethanolamine (n-C16:0) + ATP + Hexadecanoate (n-C16:0) -> AMP + Phosphatidylethanolamine (dihexadecanoyl, n-C16:0) + Diphosphate in the cytosol. 2-acyl-glycerophospho-ethanolamine acyltransferase (n-C16:0) (EC 2.3.1.40), encoded by aas [b2836].
- 2-Acyl-sn-glycero-3-phosphoglycerol (n-C16:0) + ATP + Hexadecanoate (n-C16:0) -> AMP + Phosphatidylglycerol (dihexadecanoyl, n-C16:0) + Diphosphate in the cytosol. 2-acyl-glycerophospho-glycerol acyltransferase (n-C16:0), encoded by aas [b2836].
- 2-Acyl-sn-glycero-3-phosphoethanolamine (n-C16:1) + H2O -> Sn-Glycero-3-phosphoethanolamine + H+ + Hexadecenoate (n-C16:1) in the cytosol. Lysophospholipase L2 (2-acylglycerophosphoethanolamine, n-C16:1), encoded by pldB [b3825].
- 2-Acyl-sn-glycero-3-phosphoethanolamine (n-C16:1) + ATP + Hexadecenoate (n-C16:1) -> AMP + Phosphatidylethanolamine (dihexadec-9enoyl, n-C16:1) + Diphosphate in the cytosol. 2-acyl-glycerophospho-ethanolamine acyltransferase (n-C16:1), encoded by aas [b2836].
- 2-Acyl-sn-glycero-3-phosphoglycerol (n-C16:1) + ATP + Hexadecenoate (n-C16:1) -> AMP + Phosphatidylglycerol (dihexadec-9-enoyl, n-C16:1) + Diphosphate in the cytosol. 2-acyl-glycerophospho-glycerol acyltransferase (n-C16:1), encoded by aas [b2836].
- 2-Acyl-sn-glycero-3-phosphoethanolamine (n-C18:0) + H2O -> Sn-Glycero-3-phosphoethanolamine + H+ + Octadecanoate (n-C18:0) in the cytosol. Lysophospholipase L2 (2-acylglycerophosphoethanolamine, n-C18:0) (EC 3.1.1.5), encoded by pldB [b3825].